RHEA:40747: L-lysine + 2-oxoglutarate + O2 = (3S)-3-hydroxy-L-lysine + succinate + CO2

Left side:
- L-lysine [L-lysinium(1+)]: CHEBI:32551; formula C6H15N2O2, charge 1; SMILES [NH3+]CCCC[C@H]([NH3+])C(=O)[O-]
- 2-oxoglutarate [2-oxoglutarate(2−)]: CHEBI:16810; formula C5H4O5, charge -2; SMILES O=C([O-])CCC(=O)C(=O)[O-]
- O2 [dioxygen]: CHEBI:15379; formula O2, charge 0; SMILES O=O
Right side:
- (3S)-3-hydroxy-L-lysine [(3S)-3-hydroxy-L-lysine(1+)]: CHEBI:77409; formula C6H15N2O3, charge 1; SMILES [NH3+]CCC[C@H](O)[C@H]([NH3+])C(=O)[O-]
- succinate [succinate(2−)]: CHEBI:30031; formula C4H4O4, charge -2; SMILES O=C([O-])CCC(=O)[O-]
- CO2 [carbon dioxide]: CHEBI:16526; formula CO2, charge 0; SMILES O=C=O
Reaction SMILES (left to right): [NH3+]CCCC[C@H]([NH3+])C(=O)[O-].O=C([O-])CCC(=O)C(=O)[O-].O=O>>[NH3+]CCC[C@H](O)[C@H]([NH3+])C(=O)[O-].O=C([O-])CCC(=O)[O-].O=C=O
Status: approved, chemically balanced.
Comment: Published in: "Synthesis of mono- and dihydroxylated amino acids with new alpha-ketoglutarate-dependent dioxygenases: biocatalytic oxidation of C-H bonds." Baud D., Saaidi P.-L., Monfleur A., Harari M., Cuccaro J., Fossey A., Besnard M., Debard A., Mariage A., Pellouin V., Petit J.-L., Salanoubat M., Weissenbach J., de Berardinis V., Zaparucha A. ChemCatChem 6:3012-3017(2014) DOI: 10.1002/cctc.201402498

Enzymes curated in Swiss-Prot (1 proteins, 1 organisms):
- Catenulispora acidiphila (strain DSM 44928 / JCM 14897 / NBRC 102108 / NRRL B-24433 / ID139908): Caci_0231, L-lysine 3-hydroxylase (C7QJ42; experimental)
